RHEA:77379: hnu + tetradecanoate + H(+) = tridecane + CO2

Participants:
- hnu [photon]: CHEBI:30212
- tetradecanoate: CHEBI:30807; formula C14H27O2, charge -1; SMILES CCCCCCCCCCCCCC(=O)[O-]
- H(+) [hydron]: CHEBI:15378; formula H, charge 1; SMILES [H+]
- tridecane: CHEBI:35998; formula C13H28, charge 0; SMILES CCCCCCCCCCCCC
- CO2 [carbon dioxide]: CHEBI:16526; formula CO2, charge 0; SMILES O=C=O
Reaction SMILES (left to right): CCCCCCCCCCCCCC(=O)[O-].[H+]>>CCCCCCCCCCCCC.O=C=O
Status: approved, chemically balanced.
Specific form of: a long-chain fatty acid + hnu + H(+) = a long-chain alkane + CO2 (RHEA:18969)

Enzymes curated in Swiss-Prot (1 proteins, 1 organisms):
- Chlorella variabilis (Green alga): FAP, Fatty acid photodecarboxylase, chloroplastic (A0A248QE08; physiological direction left-to-right; experimental; PMID:28860382, PMID:37000872)

Literature: PMID:37000872, PMID:28860382
